LPS lipid A biosynthesis in Acidithiobacillus ferrooxidans (strain ATCC 23270 / DSM 14882 / CIP 104768 / NCIMB 8455) (Ferrobacillus ferrooxidans (strain ATCC 23270))

Class: Bacterial outer membrane biogenesis

Member: Bifunctional protein GlmU, gene glmU (AFE_3201), UniProt B7JB82, EC 2.7.7.23, 2.3.1.157
  alpha-D-glucosamine 1-phosphate + acetyl-CoA = N-acetyl-alpha-D-glucosamine 1-phosphate + CoA + H(+) [RHEA:13725]
  N-acetyl-alpha-D-glucosamine 1-phosphate + UTP + H(+) = UDP-N-acetyl-alpha-D-glucosamine + diphosphate [RHEA:13509]
  Cofactors: Mg(2+)
  Location: Cytoplasm
  Evidence for the pathway: by sequence model
Member: UDP-N-acetylglucosamine 3-dehydrogenase, gene gnnA (AFE_1457), UniProt B7JA34, EC 1.1.1.374
  UDP-N-acetyl-alpha-D-glucosamine + NAD(+) => UDP-2-acetamido-3-dehydro-2-deoxy-alpha-D-glucopyranose + NADH + H(+) [RHEA:42660] PMID:15044494, PMID:33200610
  Evidence for the pathway: curator inference (PMID:15044494, PMID:33200610)
Member: UDP-N-acetyl-3-dehydro-alpha-D-glucosamine 3-aminotransferase, gene gnnB (AFE_1458), UniProt B7JA35, EC 2.6.1.122
  UDP-2-acetamido-3-dehydro-2-deoxy-alpha-D-glucopyranose + L-glutamate => UDP-2-acetamido-3-amino-2,3-dideoxy-alpha-D-glucopyranose + 2-oxoglutarate [RHEA:69468] PMID:15044494
  Cofactors: pyridoxal 5'-phosphate
  Function: Aminotransferase involved in the synthesis of 2,3-diamino-2,3-dideoxy-D-glucopyranose (GlcN3N), which is a component of lipid A in some species (PubMed:15044494). Catalyzes the amination of UDP-2-acetamido-3-dehydro-2-deoxy-alpha-D-glucopyranose (UDP-3-oxo-GlcNAc) to UDP-2-acetamido-3-amino-2,3-dideoxy-alpha-D-glucopyranose (UDP-GlcNAc3N), using L-glutamate as the amine donor (PubMed:15044494). Other amine donors, such as alanine and glutamine, can substitute for glutamate, but product formation is slower (PubMed:15044494).
  Evidence for the pathway: curator inference (PMID:15044494)
